SBML model, repository Gen-Hotel/caf-hybrid-model: CAF-model (part 2 of 4)

Created by CaSQ 1.1.4

- SPP1_rna: symbol sa740; levels 0-1; hgnc SPP1
- PDGFRA_rna: symbol sa743; levels 0-1
- PDGF_Cytosol: symbol sa744; levels 0-1; GeneID 5154; GeneID 5155; GeneID 56034; UniProt P04085 PDGFA; UniProt P01127 PDGFB; UniProt Q9NRA1 PDGFC
- FGF7: symbol sa746; levels 0-1; hgnc 3685; GeneID 2252; UniProt P21781 FGF7
- FGF7_rna: symbol sa748; levels 0-1; hgnc FGF7
- FGF2_rna: symbol sa750; levels 0-1; hgnc FGF2
- HGF_extracellular: symbol sa751; levels 0-1; fixed; hgnc 4893; GeneID 3082; UniProt P14210 HGF
- PTPN6: symbol sa752; levels 0-1; fixed; hgnc 9658; GeneID 5777; UniProt P29350 PTPN6
- STAT1_phosphorylated: symbol sa754; levels 0-1; hgnc 11362; GeneID 6772; UniProt P42224 STAT1
- Actin cytoskeletal_Cytosol: symbol sa758; levels 0-1; GeneID 58; GeneID 79980; GeneID 59; GeneID 60; GeneID 70; GeneID 71; UniProt P68133 ACTA1; UniProt Q9H410 DSN1
- Actin cytoskeletal_Cytosol: symbol sa759; levels 0-1; GeneID 58; GeneID 79980; GeneID 59; GeneID 60; GeneID 70; GeneID 71; UniProt P68133 ACTA1; UniProt Q9H410 DSN1
- PTEN: symbol sa767; levels 0-1; hgnc 9588; GeneID 5728; UniProt P60484 PTEN; hgnc PTEN
- ETS2: symbol sa768; levels 0-1; hgnc 3489; GeneID 2114; UniProt P15036 ETS2
- ETS2_rna: symbol sa770; levels 0-1; fixed; hgnc ETS2
- ETS2_phosphorylated: symbol sa771; levels 0-1; hgnc 3489; GeneID 2114; UniProt P15036 ETS2
- MMP9_rna: symbol sa773; levels 0-1; hgnc MMP9
- MMP9: symbol sa774; levels 0-1; hgnc 7176; GeneID 4318; UniProt P14780 MMP9
- MIR320A_antisense_rna: symbol sa776; levels 0-1; hgnc MIR320A
- EMILIN1: symbol sa784; levels 0-1; hgnc 19881; GeneID 84034; UniProt Q9BXX0 EMILIN2; hgnc EMILIN2
- JNK_phosphorylated: symbol sa462; levels 0-1; GeneID 5599; GeneID 79980; GeneID 5601; GeneID 5602; UniProt P45983 MAPK8; UniProt Q9H410 DSN1; UniProt P45984 MAPK9; UniProt P53779 MAPK10
- EGFR_rna: symbol sa794; levels 0-1; hgnc EGFR
- AREG_rna: symbol sa797; levels 0-1
- AREG_Cytosol: symbol sa798; levels 0-1; hgnc 651; GeneID 374; UniProt P15514 AREG
- AREG_extracellular: symbol sa799; levels 0-1; fixed; hgnc 651; GeneID 374; UniProt P15514 AREG
- IGF2_extracellular: symbol sa801; levels 0-1; fixed; hgnc 5466; GeneID 3481; UniProt P01344 IGF2
- CTGF_extracellular: symbol sa802; levels 0-1; fixed; hgnc 2500; GeneID 1490; UniProt P29279 CCN2
- CTGF_rna: symbol sa804; levels 0-1; hgnc CTGF
- P4HTM: symbol sa806; levels 0-1; hgnc 28858; GeneID 54681; UniProt Q9NXG6 P4HTM
- P4HTM_rna: symbol sa808; levels 0-1; hgnc P4HTM
- IGF1_extracellular: symbol sa812; levels 0-1; fixed; hgnc 5464; GeneID 3479; UniProt P05019 IGF1
- IGF1_rna: symbol sa815; levels 0-1; hgnc IGF1
- IGFBP3: symbol sa816; levels 0-1; fixed; hgnc 5472; GeneID 3486; UniProt P17936 IGFBP3
- IGFBP4: symbol sa817; levels 0-1; fixed; hgnc 5473; GeneID 3487; UniProt P22692 IGFBP4
- HGF_rna: symbol sa819; levels 0-1; hgnc HGF
- FGF1: symbol sa820; levels 0-1; fixed; hgnc 3665; GeneID 2246; UniProt P05230 FGF1
- FGF4: symbol sa821; levels 0-1; fixed; hgnc 3682; GeneID 2249; UniProt P08620 FGF4
- FGF3: symbol sa827; levels 0-1; fixed; hgnc 3681; GeneID 2248; UniProt P11487 FGF3
- MEK1/2_phosphorylated: symbol sa837; levels 0-1; GeneID 5604; GeneID 5605; UniProt Q02750 MAP2K1; UniProt P36507 MAP2K2
- SHC1_phosphorylated: symbol sa839; levels 0-1; hgnc 10840; GeneID 6464; UniProt P29353 SHC1
- FRS2_phosphorylated: symbol sa843; levels 0-1; hgnc 16971; GeneID 10818; UniProt Q8WU20 FRS2
- PTPN11_phosphorylated: symbol sa844; levels 0-1; hgnc 9644; GeneID 5781; UniProt Q06124 PTPN11
- GAB1_phosphorylated: symbol sa846; levels 0-1; hgnc 4066; GeneID 2549; UniProt Q13480 GAB1
- GRB2: symbol sa847; levels 0-1; hgnc 4566; GeneID 2885; UniProt P62993 GRB2
- SOS: symbol sa849; levels 0-1; GeneID 6654; GeneID 6655; UniProt Q07889 SOS1; UniProt Q07890 SOS2
- RAF: symbol sa859; levels 0-1; GeneID 5894; GeneID 369; GeneID 673; UniProt P04049 RAF1; UniProt P10398 ARAF; UniProt P15056 BRAF
- IRS2_phosphorylated: symbol sa861; levels 0-1; hgnc 6125; GeneID 3667; UniProt P35568 IRS1
- IGF1R_phosphorylated: symbol sa863; levels 0-1; hgnc 5465; GeneID 3480; UniProt P08069 IGF1R
- WAS_phosphorylated: symbol sa866; levels 0-1; hgnc 12731; GeneID 7454; UniProt P42768 WAS
- LIMK1_phosphorylated: symbol sa883; levels 0-1; hgnc LIMK1
- CFL1_phosphorylated: symbol sa884; levels 0-1; hgnc CFL1
- CFL1: symbol sa885; levels 0-1; fixed; hgnc CFL1
- WAVE: symbol sa886; levels 0-1; hgnc WASF1
- MIR155_antisense_rna: symbol sa887; levels 0-1; fixed; hgnc MIR155
- MIR214_antisense_rna: symbol sa888; levels 0-1; fixed; hgnc MIR214
- MIR31_antisense_rna: symbol sa889; levels 0-1; hgnc MIR31
- MIR221_antisense_rna: symbol sa893; levels 0-1; fixed; hgnc MIR221
- MIR141_antisense_rna: symbol sa896; levels 0-1; fixed; hgnc MIR141
- MIR200B_antisense_rna: symbol sa897; levels 0-1; fixed; hgnc MIR200B
- MIR101_antisense_rna: symbol sa898; levels 0-1; fixed
- SATB2: symbol sa903; levels 0-1
- IGF2R: symbol sa907; levels 0-1; hgnc IGF2R
- MIR211_antisense_rna: symbol sa913; levels 0-1; fixed; hgnc MIR211
- Negative_regulators_of_CAFs_phenotype: symbol sa920; levels 0-1
- GLI1_rna: symbol sa922; levels 0-1; hgnc GLI1
- PTCH2_rna: symbol sa925; levels 0-1
- PTCH_Cytosol: symbol sa926; levels 0-1
- SMOX: symbol sa927; levels 0-1; hgnc SMO
- GLI2: symbol sa930; levels 0-1; hgnc GLI12
- GLI3: symbol sa931; levels 0-1; hgnc GLI3
- GLI2_rna: symbol sa934; levels 0-1; hgnc GLI2
- GLI3_rna: symbol sa936; levels 0-1; hgnc GLI3
- ARHGAP35_phosphorylated: symbol sa937; levels 0-1; hgnc 4591; GeneID 2909; UniProt Q9NRY4 ARHGAP35
- Hypoxia_phenotype: symbol sa938; levels 0-1
- CAV3_rna: symbol sa940; levels 0-1; hgnc CAV1
- proPLAU_Cytosol: symbol sa942; levels 0-1; hgnc 9052; GeneID 5328; UniProt P00749 PLAU
- PLAU_rna: symbol sa944; levels 0-1; hgnc PLAU
- SERPINF1: symbol sa945; levels 0-1; hgnc SERPINF1
- SERPINF1_rna: symbol sa947; levels 0-1; hgnc SERPINF1
- PDGF_rna: symbol sa950; levels 0-1; GeneID 5154; GeneID 5155; GeneID 56034; UniProt P04085 PDGFA; UniProt P01127 PDGFB; UniProt Q9NRA1 PDGFC
- POSTN_extracellular: symbol sa951; levels 0-1; fixed; hgnc POSTN
- CCL8: symbol sa985; levels 0-1; hgnc 10632; GeneID 6352; UniProt P13501 CCL5
- TSLP: symbol sa989; levels 0-1; hgnc 30743; GeneID 85480; UniProt Q969D9 TSLP
- JUND: symbol sa1000; levels 0-1; hgnc JUND
- CXCL12_extracellular: symbol sa1002; levels 0-1; fixed; hgnc 10672; GeneID 6387; UniProt P48061 CXCL12
- GAST: symbol sa1008; levels 0-1; fixed; hgnc GAST
- PLCG1_phosphorylated: symbol sa1015; levels 0-1; hgnc PLCG1
- PI4,5-P2_simple_molecule: symbol sa1017; levels 0-1; fixed
- DAG_simple_molecule: symbol sa1018; levels 0-1
- IQGAP1 : symbol sa1026; levels 0-1; hgnc IQGAP1
- EGF_rna: symbol sa1032; levels 0-1; hgnc EGF
- STC1: symbol sa1034; levels 0-1; hgnc STC1
- STC1_rna: symbol sa1036; levels 0-1; hgnc STC1
- POSTN_Cytosol: symbol sa1038; levels 0-1; hgnc POSTN
- POSTN_rna: symbol sa1040; levels 0-1; hgnc POSTN
- HSF1: symbol sa1042; levels 0-1; hgnc HSF1
- SQSTM1: symbol sa1047; levels 0-1; hgnc SQSTM1
- MYC: symbol sa1048; levels 0-1
- SOD2: symbol sa1081; levels 0-1; hgnc SOD2
- NOX4: symbol sa1082; levels 0-1; hgnc NOX4
- NOX4_rna: symbol sa1087; levels 0-1; hgnc NOX4
- PYK: symbol sa1089; levels 0-1; hgnc PKM
- TFAM: symbol sa1095; levels 0-1; hgnc TFAM
- ICDHxm: symbol sa1096; levels 0-1; hgnc IDH3A
- EGLN1: symbol sa1098; levels 0-1; hgnc EGLN1
- GLCt1r_rna: symbol sa1101; levels 0-1; hgnc SLC2A1
- HEX1: symbol sa1102; levels 0-1; hgnc HK2
- HEX1_rna: symbol sa1103; levels 0-1; hgnc HK2
- NDUFA4L2 : symbol sa1105; levels 0-1; hgnc NDUFA4L2
- NDUFA4L2 _rna: symbol sa1107; levels 0-1; hgnc NDUFA4L2
- MIR424_antisense_rna: symbol sa1108; levels 0-1; hgnc MIR424
- M_glu_L_m_simple_molecule: symbol sa1110; levels 0-1
- r0081: symbol sa1111; levels 0-1; hgnc GPT2
- GPT2_rna: symbol sa1113; levels 0-1; hgnc GPT2
- HMGCOASim: symbol sa1123; levels 0-1; hgnc HMGCS2
- M_gln_L_m_simple_molecule: symbol sa1129; levels 0-1
- M_gln_L_c_simple_molecule: symbol sa1130; levels 0-1
- VEGFA_Secreted compartment: symbol sa1137; levels 0-1; hgnc 12680; GeneID 7422; UniProt P15692 VEGFA
- GLUNm: symbol sa1151; levels 0-1; hgnc GLS
- GLS_rna: symbol sa1152; levels 0-1; hgnc GLS
- MYC_rna: symbol sa1154; levels 0-1
- CDC42EP3: symbol sa1157; levels 0-1; hgnc CDC42EP3
- SEPTINE4: symbol sa1158; levels 0-1
- CXCL12_Secreted compartment: symbol sa1166; levels 0-1; hgnc 10672; GeneID 6387; UniProt P48061 CXCL12
- M_g6p_c_simple_molecule: symbol sa1171; levels 0-1
- M_f6p_c_simple_molecule: symbol sa1172; levels 0-1
- M_fdp_c_simple_molecule: symbol sa1173; levels 0-1
- M_dhap_c_simple_molecule: symbol sa1179; levels 0-1
- M_g3p_c_simple_molecule: symbol sa1180; levels 0-1
- M_3pg_c_simple_molecule: symbol sa1182; levels 0-1
- M_2pg_c_simple_molecule: symbol sa1183; levels 0-1
- M_pyr_c_simple_molecule: symbol sa1184; levels 0-1; hgnc PKM
- M_pep_c_simple_molecule: symbol sa1185; levels 0-1
- M_13dpg_c_simple_molecule: symbol sa1181; levels 0-1
- M_pyr_m_simple_molecule: symbol sa1196; levels 0-1
- M_cit_m_simple_molecule: symbol sa1197; levels 0-1
- M_icit_m_simple_molecule: symbol sa1198; levels 0-1
- M_akg_m_simple_molecule_mitochondria: symbol sa1199; levels 0-1
- M_succoa_m_simple_molecule: symbol sa1200; levels 0-1
- M_succ_m_simple_molecule: symbol sa1201; levels 0-1
- M_fum_m_simple_molecule: symbol sa1202; levels 0-1
- M_mal_L_m_simple_molecule: symbol sa1203; levels 0-1
- M_accoa_m_simple_molecule: symbol sa1205; levels 0-1
- LIF_Secreted compartment: symbol sa1208; levels 0-1; hgnc 6596; GeneID 3976; UniProt P15018 LIF
- IL6_extracellular: symbol sa1210; levels 0-1; fixed; hgnc 6018; GeneID 3569; UniProt P05231 IL6
- IL6_Secreted compartment: symbol sa1211; levels 0-1; hgnc 6018; GeneID 3569; UniProt P05231 IL6
- SERPINE1: symbol sa1213; levels 0-1; hgnc 8583; GeneID 5054; UniProt P05121 SERPINE1
- FGF2_Secreted compartment: symbol sa1216; levels 0-1; hgnc 3676; GeneID 2247; UniProt P09038 FGF2
- AREG_Secreted compartment: symbol sa1218; levels 0-1; hgnc 651; GeneID 374; UniProt P15514 AREG
- IGF2_Secreted compartment: symbol sa1221; levels 0-1; hgnc 5466; GeneID 3481; UniProt P01344 IGF2
- IGF1_Secreted compartment: symbol sa1222; levels 0-1; hgnc 5464; GeneID 3479; UniProt P05019 IGF1
- HGF_Secreted compartment: symbol sa1223; levels 0-1; hgnc 4893; GeneID 3082; UniProt P14210 HGF
- Collagens_Secreted compartment: symbol sa1224; levels 0-1; GeneID 1277; GeneID 1278; GeneID 1280; GeneID 1281; GeneID 1282; GeneID 1284; GeneID 1285; GeneID 1286
- FN_Secreted compartment: symbol sa1225; levels 0-1; hgnc 3778; GeneID 2335; UniProt P02751 FN1
- CI_MitoCore: symbol sa1231; levels 0-1
- M_akg_m_simple_molecule_Cytosol: symbol sa1232; levels 0-1
- PYK_rna: symbol sa1235; levels 0-1
- LDH_L_rna: symbol sa1236; levels 0-1
- M_oaa_m_simple_molecule: symbol sa1238; levels 0-1
- PGI: symbol sa1248; levels 0-1
- FBA: symbol sa1250; levels 0-1
- TPI: symbol sa1251; levels 0-1
- GAPD: symbol sa1254; levels 0-1
- PGK: symbol sa1255; levels 0-1
- PGM: symbol sa1256; levels 0-1
- ENO: symbol sa1257; levels 0-1
- phospholipid_simple_molecule: symbol sa1264; levels 0-1; fixed
- M_hmgcoa_m_simple_molecule: symbol sa1267; levels 0-1
- M_acac_m_simple_molecule: symbol sa1269; levels 0-1
- M_bhb_m_simple_molecule: symbol sa1271; levels 0-1
- JAK1_phosphorylated: symbol sa1274; levels 0-1; hgnc 6190; GeneID 3716; UniProt P23458 JAK1
- IL1B_Secreted compartment: symbol sa1276; levels 0-1; hgnc IL1B
- IL1B_extracellular: symbol sa1277; levels 0-1; fixed; hgnc IL1B
- IL11: symbol sa1278; levels 0-1; hgnc 5966; GeneID 3589; UniProt P20809 IL11
- CCL2: symbol sa1286; levels 0-1; hgnc CCL2
- PFK: symbol sa1288; levels 0-1
- PFK_rna: symbol sa1290; levels 0-1
- PGI_rna: symbol sa1301; levels 0-1
- FBA_rna: symbol sa1302; levels 0-1
- TPI_rna: symbol sa1303; levels 0-1
- PGK_rna: symbol sa1304; levels 0-1
- GAPD_rna: symbol sa1305; levels 0-1
- PGM_rna: symbol sa1307; levels 0-1
- ENO_rna: symbol sa1308; levels 0-1
- PTCH_Cytosol: symbol sa1318; levels 0-1
- SMURF2_rna: symbol sa1352; levels 0-1; hgnc 16807; GeneID 57154; UniProt Q9HCE7 SMURF1
- SMURF1_rna: symbol sa1353; levels 0-1; hgnc 16807; GeneID 57154; UniProt Q9HCE7 SMURF1
- IL12: symbol sa1358; levels 0-1; fixed
- IL15: symbol sa1359; levels 0-1; fixed
- IL18: symbol sa1360; levels 0-1; fixed
- GLNS: symbol sa1373; levels 0-1; fixed
- PDHm: symbol sa1374; levels 0-1
- CIV_MitoCore: symbol sa1377; levels 0-1
- CASQ2: symbol sa1380; levels 0-1; fixed
- HRC: symbol sa1388; levels 0-1; fixed
- Ca2+_active_simple_molecule: symbol sa1389; levels 0-1
- Ca2+_simple_molecule: symbol sa1393; levels 0-1; fixed
- CALML3: symbol sa1395; levels 0-1
- TNNC2: symbol sa1397; levels 0-1
- SIRT3_rna: symbol sa1399; levels 0-1
- NRF: symbol sa1402; levels 0-1
- TFAM_rna: symbol sa1405; levels 0-1
- SQSTM1_rna: symbol sa1407; levels 0-1
- PDK1: symbol sa1410; levels 0-1
- PDK1_rna: symbol sa1414; levels 0-1
- CIII_MitoCore: symbol sa1416; levels 0-1
- PHD: symbol sa1419; levels 0-1
- YAP1: symbol sa1421; levels 0-1; hgnc 16262; GeneID 10413; UniProt P46937 YAP1
- WWTR1: symbol sa1422; levels 0-1; fixed

Logical rules
- YAP1/WWTR1_complex: level 1 if sa1422 = 1 and sa1421 = 1; otherwise 0
   inputs: WWTR1 (activates), YAP1 (activates)
- Arp2/3_complex: level 1 if sa886 = 1 or sa866 = 1; otherwise 0
   inputs: WAVE (activates), WAS_phosphorylated (activates)
- SMAD3/SMAD7_complex: level 1 if sa252 = 1 and sa268 = 1; otherwise 0
   inputs: SMAD3 (activates), SMAD7 (activates)
- IL1R_complex_Cytosol (csa131): level 1 if sa534 = 1; otherwise 0
   inputs: IL1A (activates)
- EGFR_complex: level 1 if (sa13 = 1 or sa799 = 1 or sa802 = 1) and sa275 = 1 and sa469 = 0; otherwise 0
   inputs: EGFR (activates), EGF_extracellular (activates), AREG_extracellular (activates), CTGF_extracellular (activates), CAV3 (inhibits)
- TNF/TNFR1_complex: level 1 if sa390 = 1; otherwise 0
   inputs: TNF (activates)
- RELA/p50_complex: level 1 if csa29 = 1; otherwise 0
   inputs: RELA/p50/NFKBIA_complex (activates)
   PMID 15145317
   References: PMID:15145317 The activated IKK complex catalyzes the phosphorylation of IkBs (at sites equivalent to Ser32 and Ser36 of IkBa), polyubiquitination (at sites equivalent to Lys21 and Lys22 of IkBa) and subsequent degradation by the 26S proteasome. The released NF-kB dimers (in this pathway, most commonly the p50– RelA dimer) translocate to the nucleus, bind DNA and activate gene transcription.
- RELA/p50/NFKBIA_complex: level 1 if csa20 = 1; otherwise 0
   inputs: IKK complex_complex (activates)
   PMID 15145317, PMID 17485448, PMID 14660645, PMID 18264787, PMID 11460167
   References: PMID:15145317 The activated IKK complex, predominantly acting through IKKb in an IKKg-dependent manner, catalyzes the phosphorylation of IkBs (at sites equivalent to Ser32 and Ser36 of IkBa), polyubiquitination (at sites equivalent to Lys21 and Lys22 of IkBa) and subsequent degradation by the 26S proteasome. The released NF-kB dimers (in this pathway, most commonly the p50– RelA dimer) translocate to the nucleus, bind DNA and activate gene transcription. PMID:17485448 IL10 Iinhibits IKBa‭ ‬phosphorylation and proteasomal degradation and prevents activation of downstream‭ ‬NFkB‭ ‬si
- IkB/RELB/p50_complex: level 1 if csa20 = 1; otherwise 0
   inputs: IKK complex_complex (activates)
- IkBkG/p50_complex: level 1 if csa23 = 1; otherwise 0
   inputs: IkB/RELB/p50_complex (activates)
- IKK complex_complex: level 1 if csa134 = 1 or csa133 = 1; otherwise 0
   inputs: MAP3K7/TAB_complex (activates), LUBAC_complex (activates)
   PMID 14660645, PMID 18264787, PMID 11460167, PMID 21232017, PMID 21133840, PMID 17301840
   References: PMID:14660645, PMID:18264787, PMID:11460167 Activated TAK1 phosphorylates IKK-beta proteins leading to activation of NF-κB downstream of HMGB1. PMID:21232017, PMID:21133840, PMID:17301840 PMID:24958845, PMID:24699077 The LUBAC complex ubiquitinates NEMO, a subunit of the IKK complex downstream of TNF and upregulates IkBa degradetion. PMID:11280761 VEGF signaling blocs TNF-α induced activation of IκB kinase (IKK complex).This decreased IKK activation correlated with the inhibition of IκBα phosphorylation and degradation of IκBα and IκBε in HPCs, and this inhibition is inhdependent o
- TNF/TNFR2_complex: level 1 if sa390 = 1; otherwise 0
   inputs: TNF (activates)
- PLAU/PLAUR/GP130_complex: level 1 if sa424 = 1 and csa88 = 1 and sa7 = 1; otherwise 0
   inputs: PLAU (activates), PLAUR/GP130_complex (activates), FAP (activates)
- MIF/CD74_complex: level 1 if sa284 = 1; otherwise 0
   inputs: MIF (activates)
- PDGF/PDGFRA_complex: level 1 if sa14 = 1 and sa280 = 1; otherwise 0
   inputs: PDGF_extracellular (activates), PDGFRA (activates)
- TGFB/TGFBR1-2_complex: level 1 if (sa468 = 1 or sa1210 = 1) and sa258 = 1 and sa10 = 1 and sa10 = 1 and sa469 = 0; otherwise 0
   inputs: TGFBR2 (activates), TGFB3_extracellular (activates), WNT7 (activates), CAV3 (inhibits), IL6_extracellular (activates)
- IFNGR_complex: level 1 if sa412 = 1; otherwise 0
   inputs: IFNG (activates)
- mTORC1_complex: level 1 if sa1047 = 1; otherwise 0
   inputs: SQSTM1 (activates)
- LIF/LIFR/GP130_complex: level 1 if sa712 = 1 and csa86 = 1; otherwise 0
   inputs: LIF_extracellular (activates), LIFR/GP130_complex (activates)
- SMAD3/SMAD4_complex: level 1 if sa246 = 1 and sa245 = 1 and sa268 = 0; otherwise 0
   inputs: SMAD3_phosphorylated (activates), SMAD4 (activates), SMAD7 (inhibits)
- SMAD2/SMAD7_complex: level 1 if sa248 = 1 and sa268 = 1; otherwise 0
   inputs: SMAD2 (activates), SMAD7 (activates)
- Myosin_Phosphatase_complex: level 1 if sa635 = 0; otherwise 0
   inputs: ROCK (inhibits)
- OSM/IL6R_complex: level 1 if sa694 = 1 and csa35 = 1; otherwise 0
   inputs: OSM (activates), IL6R_complex (activates)
- ITGA11/ITGB1_complex_Cytosol: level 1 if sa611 = 1 and sa620 = 1; otherwise 0
   inputs: ITGB1 (activates), ITGA11 (activates)
- ITGA2/ITGB1_complex_Cytosol_active: level 1 if csa60 = 1 and sa568 = 1 and csa64 = 0; otherwise 0
   inputs: ITGA2/ITGB1_complex_Cytosol (activates), Collagens_extracellular (activates), ITGAV/ITGB5_complex_Cytosol (inhibits)
- ITGAV/ITGB5_complex_Cytosol_active: level 1 if (sa595 = 1 or sa648 = 1) and csa64 = 1; otherwise 0
   inputs: ITGAV/ITGB5_complex_Cytosol (activates), FN_extracellular (activates), VTN (activates)
- ITGAV/ITGB6_complex_Cytosol: level 1 if sa588 = 1; otherwise 0
   inputs: ITGAV (activates)
- ITGAV/ITGB5_complex_Cytosol: level 1 if sa588 = 1 and sa587 = 1; otherwise 0
   inputs: ITGAV (activates), ITGB5 (activates)
- ITGAV/ITGB3_complex_Cytosol_active: level 1 if (sa595 = 1 or sa648 = 1) and csa63 = 1; otherwise 0
   inputs: ITGAV/ITGB3_complex_Cytosol (activates), FN_extracellular (activates), VTN (activates)
- ITGA1/ITGB1_complex_Cytosol_active: level 1 if csa2 = 1 and sa568 = 1 and csa64 = 0; otherwise 0
   inputs: ITGA1/ITGB1_complex_Cytosol (activates), Collagens_extracellular (activates), ITGAV/ITGB5_complex_Cytosol (inhibits)
- ITGA1/ITGB1_complex_Cytosol: level 1 if sa611 = 1; otherwise 0
   inputs: ITGB1 (activates)
- ITGB1/ITGA5_complex_Cytosol_active: level 1 if csa70 = 1 and sa595 = 1; otherwise 0
   inputs: ITGB1/ITGA5_complex_Cytosol (activates), FN_extracellular (activates)
- ITGB1/ITGA5_complex_Cytosol: level 1 if sa611 = 1 and sa951 = 1; otherwise 0
   inputs: ITGB1 (activates), POSTN_extracellular (activates)
- ITGAV/ITGB6_complex_Cytosol_active: level 1 if csa67 = 1 and sa595 = 1; otherwise 0
   inputs: ITGAV/ITGB6_complex_Cytosol (activates), FN_extracellular (activates)
- MYOSIN_II_complex_Cytosol_active: level 1 if (sa678 = 1 or sa464 = 1 or sa635 = 1) and csa80 = 1; otherwise 0
   inputs: MYOSIN_II_complex_Cytosol (activates), MYLK_phosphorylated (activates), STAT3_phosphorylated (activates), ROCK (activates)
- MYOSIN_II_complex_Cytosol: level 1 if csa81 = 1 and csa84 = 1; otherwise 0
   inputs: MYOSIN_II_complex_Cytosol_active (activates), Myosin_Phosphatase_complex (activates)
- EP300/STAT1_complex: level 1 if sa516 = 1 and sa754 = 1 and sa412 = 1; otherwise 0
   inputs: EP300 (activates), STAT1_phosphorylated (activates), IFNG (activates)
- EP300/CREBBP_complex: level 1 if sa516 = 1; otherwise 0
   inputs: EP300 (activates)
- LIFR/GP130_complex: level 1 if sa508 = 1; otherwise 0
   inputs: gp130 (activates)
- SMAD2/SMAD4_complex: level 1 if sa244 = 1 and sa245 = 1 and sa268 = 0; otherwise 0
   inputs: SMAD2_phosphorylated (activates), SMAD4 (activates), SMAD7 (inhibits)
- PLAUR/GP130_complex: level 1 if sa508 = 1; otherwise 0
   inputs: gp130 (activates)
- CXCL12/CXCR4_complex: level 1 if sa1002 = 1; otherwise 0
   inputs: CXCL12_extracellular (activates)
- CDC42_complex: level 1 if sa435 = 1 or sa599 = 1; otherwise 0
   inputs: PIP3_simple_molecule (activates), SRC_phosphorylated (activates)
- RAS_complex: level 1 if sa849 = 1; otherwise 0
   inputs: SOS (activates)
- HGF/MET_complex: level 1 if sa751 = 1; otherwise 0
   inputs: HGF_extracellular (activates)
- RAC1_2_complex: level 1 if sa14 = 1 or sa435 = 1 or sa13 = 1 or sa599 = 1; otherwise 0
   inputs: PDGF_extracellular (activates), PIP3_simple_molecule (activates), EGF_extracellular (activates), SRC_phosphorylated (activates)
   PMID  12094222 
   References: PMID: 12094222 VAV proteins activate RAC1 via induction of GDP/GTP exchange.
- RHOA_complex: level 1 if (csa74 = 1 or sa10 = 1 or csa109 = 1) and sa13 = 0 and sa937 = 0; otherwise 0
   inputs: ITGB1/ITGA5_complex_Cytosol_active (activates), TGFB3_extracellular (activates), EGF_extracellular (inhibits), ARHGAP35_phosphorylated (inhibits), CXCL12/CXCR4_complex (activates)
- IGF2/IGF2R_complex: level 1 if sa801 = 1 and sa907 = 1; otherwise 0
   inputs: IGF2_extracellular (activates), IGF2R (activates)
- SMO/PTCH_complex: level 1 if sa1318 = 1; otherwise 0
   inputs: PTCH_Cytosol (sa1318) (activates)
- Large_Latent_Complex_complex_Secreted compartment: level 1 if sa660 = 1; otherwise 0
   inputs: TGFB3_Cytosol (activates)
- PGE2/PTGER2_complex: level 1 if sa387 = 1 and sa386 = 1; otherwise 0
   inputs: PGE2_simple_molecule_extracellular (activates), PTGER2 (activates)
- GAST/CCKBR_complex: level 1 if sa1008 = 1; otherwise 0
   inputs: GAST (activates)
- PKC/DAG_complex: level 1 if sa1018 = 1; otherwise 0
   inputs: DAG_simple_molecule (activates)
- IQGAP1/TGFBR2_complex: level 1 if sa1026 = 1 and sa258 = 1 and sa10 = 1; otherwise 0
   inputs: IQGAP1  (activates), TGFBR2 (activates), TGFB3_extracellular (activates)
- NADPH oxidase_4_complex: level 1 if sa1082 = 1; otherwise 0
   inputs: NOX4 (activates)
- PIP3/PDKP1_complex: level 1 if sa435 = 1; otherwise 0
   inputs: PIP3_simple_molecule (activates)
- ITGA2/ITGB1_complex_Cytosol: level 1 if sa611 = 1; otherwise 0
   inputs: ITGB1 (activates)
- Microtubule_complex: level 1 if sa437 = 1 or sa699 = 1; otherwise 0
   inputs: AKT1S1_phosphorylated (activates), MRCK (activates)
- FGFR/FGF2_complex: level 1 if sa15 = 1; otherwise 0
   inputs: FGF2_extracellular (activates)
- FGFR/FGF1_complex: level 1 if sa820 = 1; otherwise 0
   inputs: FGF1 (activates)
- FGFR/FGF3_complex: level 1 if sa827 = 1; otherwise 0
   inputs: FGF3 (activates)
- FGFR/FGF4_complex: level 1 if sa821 = 1; otherwise 0
   inputs: FGF4 (activates)
- ITGA11/ITGB1_complex_Cytosol_active: level 1 if csa68 = 1 and sa568 = 1; otherwise 0
   inputs: ITGA11/ITGB1_complex_Cytosol (activates), Collagens_extracellular (activates)
- ITGAV/ITGB3_complex_Cytosol: level 1 if sa588 = 1; otherwise 0
   inputs: ITGAV (activates)
- IL6/IL6R_complex: level 1 if sa1210 = 1 and csa35 = 1; otherwise 0
   inputs: IL6_extracellular (activates), IL6R_complex (activates)
- IL6R_complex: level 1 if sa508 = 1 and sa509 = 1; otherwise 0
   inputs: gp130 (activates), IL6R (activates)
- IL1R_complex_Cytosol (csa132): level 1 if sa1277 = 1; otherwise 0
   inputs: IL1B_extracellular (activates)